Organism: Homo sapiens

Steps:

Reaction 1: Triazenes produce DNA damage in the form of O6-methylguanine
Reaction: Triazenes + Double Strand DNA => 6-OMeG-dsDNA
Compartment: nucleoplasm
Monofunctional alkylating chemotherapeutic agents from the triazene family, dacarbazine (Souliotis et al. 1991), procarbazine (Souliotis et al. 1990), temozolomide (Taverna et al. 1992 - study done in mice) and streptozotocin (Bennett and Pegg 1981 - study done in rats), produce DNA damage in the form of O6-methylguanine (O6meG), which can be reversed by MGMT (6-O-methylguanine-DNA methyltransferase).
Where:
  Triazenes = any of dacarbazine, procarbazine, streptozocin, temozolomide
  dacarbazine = dacarbazine [Guide to Pharmacology:9075]
  procarbazine = procarbazine [Guide to Pharmacology:7278]
  streptozocin = streptozocin [PubChem Compound:29327]
  temozolomide = temozolomide [Guide to Pharmacology:7301]
References, PMID: 2328502, 1704822, 1421437
Leads on, in another pathway, to: MGMT binds alkylated DNA containing 6-O-methylguanine

These steps make up the pathway: Reversible DNA damage induced by alkylating chemotherapeutic drugs
Reactome R-HSA-9729902

Part of: DNA Damage Reversal

This pathway describes how chemotherapeutic drugs commonly used in cancer treatment produce alkylating DNA damage that is repaired through the DNA damage reversal pathway. For review, please refer to Fu et al. 2012.
References, PMID: 22237395